MNXR175322: aryltriphosphate dialkylphosphohydrolase

Reaction: Aryl-Alcohol + Dialkyl-phosphates = Aryl-Dialkyl-Phosphate + H2O
Not balanced or not checked.
EC numbers: 3.1.8.1 (aryldialkylphosphatase)

The same reaction in each source database:
- ModelSEED rxn19200 (aryltriphosphate dialkylphosphohydrolase; A-esterase; ARYLDIALKYLPHOSPHATASE-RXN.c; OPA anhydrase; OPH; aryldialkylphosphatase; aryltriphosphatase; esterase B1; esterase E4; organophosphate esterase; organophosphate hydrolase; organophosphorus acid anhydrase; organophosphorus hydrolase; paraoxon esterase; paraoxon hydrolase; paraoxonase; phosphotriesterase; pirimiphos-methyloxon esterase): H2O + Aryl-Dialkyl-Phosphate = Aryl-Alcohol + Dialkyl-phosphates
